Reaction: (25R)-3alpha,7alpha,12alpha-trihydroxy-5beta-cholestan-26-oyl-CoA (MNXM1103601) [side 1] = (25R)-3alpha,7alpha,12alpha-trihydroxy-5beta-cholestan-26-oyl-CoA (MNXM1103601) [side 2]
Mass and charge balanced. Transport between compartments.
Compounds:
- (25R)-3alpha,7alpha,12alpha-trihydroxy-5beta-cholestan-26-oyl-CoA (MNXM1103601; chebi:58677), C48H76N7O20P3S, charge -4, SMILES C[C@H](CCC[C@@H](C)[C@H]1CC[C@H]2[C@@H]3[C@H](O)C[C@@H]4C[C@H](O)CC[C@]4(C)[C@H]3C[C@H](O)[C@]12C)C(=O)SCCNC(=O)CCNC(=O)[C@H](O)C(C)(C)COP(=O)([O-])OP(=O)([O-])OC[C@H]1O[C@@H](N2C=NC3=C2N=CN=C3N)[C@H](O)[C@@H]1OP(=O)([O-])[O-]

The same reaction in each source database:
- BiGG: 3alpha,7alpha,12alpha-Trihydroxy-5beta-cholestanoyl-CoA [peroxisome] = 3alpha,7alpha,12alpha-Trihydroxy-5beta-cholestanoyl-CoA [cytosol]
- BiGG: 3alpha,7alpha,12alpha-Trihydroxy-5beta-cholestanoyl-CoA [mitochondrion] = 3alpha,7alpha,12alpha-Trihydroxy-5beta-cholestanoyl-CoA [cytosol]
- BiGG: 3alpha,7alpha,12alpha-Trihydroxy-5beta-cholestanoyl-CoA [endoplasmic reticulum] = 3alpha,7alpha,12alpha-Trihydroxy-5beta-cholestanoyl-CoA [cytosol]
- VMH: (25R)-3alpha,7alpha,12alpha-trihydroxy-5beta-cholestan-26-oyl-CoA(4-) [cytosol] => (25R)-3alpha,7alpha,12alpha-trihydroxy-5beta-cholestan-26-oyl-CoA(4-) [peroxisome]
- VMH: (25R)-3alpha,7alpha,12alpha-trihydroxy-5beta-cholestan-26-oyl-CoA(4-) [cytosol] => (25R)-3alpha,7alpha,12alpha-trihydroxy-5beta-cholestan-26-oyl-CoA(4-) [mitochondrion]
- VMH: (25R)-3alpha,7alpha,12alpha-trihydroxy-5beta-cholestan-26-oyl-CoA(4-) [cytosol] => (25R)-3alpha,7alpha,12alpha-trihydroxy-5beta-cholestan-26-oyl-CoA(4-) [endoplasmic reticulum]

Names: 7Alpha-Hydroxycholest-4-En-3-One 12Alpha-Hydroxylase

Source identifiers: BiGG HMR_1629, BiGG HMR_1630, BiGG HMR_1631, VMH HMR_1629, VMH HMR_1630, VMH HMR_1631
MetaNetX MNXR158426
